Caption: Synthesis pathway of TD@Z and its effect as tumor starvation therapy in the tumor microenvironment and chemotherapy effect in tumor cells. Adapted with permission from work by Liu et al.25 Copyright 2023, Elsevier
Paper: Biomedical Applications
of Metal–Organic Frameworks
Revisited. Pelin Sezgin, et al. Ind Eng Chem Res. 2025 Jan 29;64(4). PMC11789151, F3
Pathway figure: Synthesis pathway of TD@Z and its effect as tumor starvation therapy in the tumor microenvironment and chemotherapy effect in tumor cells
